Glycine biosynthesis in Buchnera aphidicola subsp. Baizongia pistaciae (strain Bp)

Class: Amino-acid biosynthesis

Sub-pathway: glycine from L-serine
Step 1 of 1: Serine hydroxymethyltransferase, gene glyA (bbp_268), UniProt P59432, EC 2.1.2.1
  (6R)-5,10-methylene-5,6,7,8-tetrahydrofolate + glycine + H2O = (6S)-5,6,7,8-tetrahydrofolate + L-serine [RHEA:15481]
  Cofactors: pyridoxal 5'-phosphate
  Location: Cytoplasm
  Evidence for the pathway: by sequence model
